RGFP966
Homo sapiens, Comparative Toxicogenomics Database, MeSH C000603861

RGFP966 results in decreased expression of protein:
- CHEK1, WEE1 (PMID 34665271)
- CTNNB1 (PMID 34973135)

RGFP966 results in increased phosphorylation of protein:
- H2AX, RPA2 (PMID 34665271)

RGFP966 results in decreased phosphorylation of protein:
- MAPK1, MAPK3 (PMID 34665271)

RGFP966 results in increased cleavage of protein:
- CASP3 (PMID 34665271)

RGFP966 results in increased expression of protein modified form:
- CDH1 (PMID 34973135)

RGFP966 results in increased expression of protein:
- CDKN1A (PMID 34665271)

RGFP966 results in increased acetylation of protein:
- H4C1 (PMID 34665271)

RGFP966 results in decreased activity of protein:
- HDAC3 (PMID 34973135)

Interactions in context:
- quizartinib affects the reaction [RGFP966 results in increased cleavage of CASP3 protein] (PMID 34665271)
- RGFP966 affects the reaction [quizartinib results in increased cleavage of CASP3 protein] (PMID 34665271)
- [Tretinoin co-treated with RGFP966] results in increased cleavage of CASP3 protein (PMID 36894687)
- quizartinib inhibits the reaction [RGFP966 results in increased expression of CDKN1A protein] (PMID 34665271)
- quizartinib promotes the reaction [RGFP966 results in decreased expression of CHEK1 protein] (PMID 34665271)
- RGFP966 promotes the reaction [quizartinib results in decreased expression of CHEK1 protein] (PMID 34665271)
- quizartinib affects the reaction [RGFP966 results in decreased expression of and results in decreased phosphorylation of FLT3 protein alternative form] (PMID 34665271)
- RGFP966 affects the reaction [quizartinib results in decreased phosphorylation of FLT3 protein alternative form] (PMID 34665271)
- RGFP966 results in decreased expression of and results in decreased phosphorylation of FLT3 protein alternative form (PMID 34665271)
- quizartinib affects the reaction [RGFP966 results in increased phosphorylation of H2AX protein] (PMID 34665271)
- RGFP966 affects the reaction [quizartinib results in increased phosphorylation of H2AX protein] (PMID 34665271)
- quizartinib promotes the reaction [RGFP966 results in increased acetylation of H4C1 protein] (PMID 34665271)
- quizartinib affects the reaction [RGFP966 results in decreased phosphorylation of MAPK1 protein] (PMID 34665271)
- RGFP966 affects the reaction [quizartinib results in decreased phosphorylation of MAPK1 protein] (PMID 34665271)
- quizartinib affects the reaction [RGFP966 results in decreased phosphorylation of MAPK3 protein] (PMID 34665271)
- RGFP966 affects the reaction [quizartinib results in decreased phosphorylation of MAPK3 protein] (PMID 34665271)
- quizartinib affects the reaction [RGFP966 results in increased phosphorylation of RPA2 protein] (PMID 34665271)
- RGFP966 affects the reaction [quizartinib results in increased phosphorylation of RPA2 protein] (PMID 34665271)
- RGFP966 promotes the reaction [quizartinib results in decreased expression of TP53 protein] (PMID 34665271)
- quizartinib promotes the reaction [RGFP966 results in decreased expression of WEE1 protein] (PMID 34665271)
- RGFP966 promotes the reaction [quizartinib results in decreased expression of WEE1 protein] (PMID 34665271)

Effects on cell and tissue processes:
- [RGFP966 co-treated with quizartinib] results in increased apoptotic process, in Myoblasts, Cell Line, Tumor (PMID 34665271)
- RGFP966 results in increased apoptotic process, in Blood, Tumor Cells, Cultured (PMID 36894687)
- RGFP966 results in increased apoptotic process, in Blood, Cell Line, Tumor (PMID 36894687)
- RGFP966 results in increased apoptotic process, in Spleen, Blood, Cell Line, Tumor (PMID 36894687)
- [Tretinoin co-treated with RGFP966] results in increased apoptotic process, in Blood, Tumor Cells, Cultured (PMID 36894687)
- Tretinoin promotes the reaction [RGFP966 results in increased apoptotic process], in Blood, Cell Line, Tumor (PMID 36894687)
- Tretinoin promotes the reaction [RGFP966 results in increased apoptotic process], in Spleen, Blood, Cell Line, Tumor (PMID 36894687)
- quizartinib promotes the reaction [RGFP966 results in increased cell death], in Myoblasts, Cell Line, Tumor (PMID 34665271)
- RGFP966 promotes the reaction [Tretinoin results in increased cell differentiation], in Blood, Cell Line, Tumor (PMID 36894687)
- RGFP966 promotes the reaction [Tretinoin results in increased cell differentiation], in Spleen, Blood, Cell Line, Tumor (PMID 36894687)
- RGFP966 results in increased cell differentiation, in Blood, Tumor Cells, Cultured (PMID 36894687)
- RGFP966 results in increased cell differentiation, in Blood, Cell Line, Tumor (PMID 36894687)
- RGFP966 results in increased cell differentiation, in Spleen, Blood, Cell Line, Tumor (PMID 36894687)
- [Tretinoin co-treated with RGFP966] results in increased cell differentiation, in Blood, Tumor Cells, Cultured (PMID 36894687)
- Tretinoin promotes the reaction [RGFP966 results in increased cell differentiation], in Spleen, Blood, Cell Line, Tumor (PMID 36894687)
- RGFP966 results in decreased cell population proliferation, in Spleen, Blood, Cell Line, Tumor (PMID 36894687)
- [Tretinoin co-treated with RGFP966] results in decreased cell population proliferation, in Spleen, Blood, Cell Line, Tumor (PMID 36894687)
- quizartinib promotes the reaction [RGFP966 results in decreased cellular metabolic process], in Myoblasts, Cell Line, Tumor (PMID 34665271)
- RGFP966 promotes the reaction [quizartinib results in decreased cellular metabolic process], in Myoblasts, Cell Line, Tumor (PMID 34665271)
- RGFP966 results in decreased cellular metabolic process, in Myoblasts, Cell Line, Tumor (PMID 34665271)
- quizartinib promotes the reaction [[RGFP966 affects mitotic cell cycle process] which results in increased G0 to G1 transition], in Myoblasts, Cell Line, Tumor (PMID 34665271)
- [RGFP966 affects mitotic cell cycle process] which results in increased G0 to G1 transition, in Myoblasts, Cell Line, Tumor (PMID 34665271)
- [RGFP966 affects mitotic cell cycle process] which results in decreased G2/M transition of mitotic cell cycle, in Myoblasts, Cell Line, Tumor (PMID 34665271)
- RGFP966 affects mitotic cell cycle process, in Myoblasts, Cell Line, Tumor (PMID 34665271)
- RGFP966 results in increased negative regulation of cell migration, in Gastric Mucosa, Cell Line, Tumor (PMID 34973135)
- RGFP966 results in increased negative regulation of cell population proliferation, in Gastric Mucosa, Cell Line, Tumor (PMID 34973135)
- RGFP966 results in increased negative regulation of epithelial cell migration, in Gastric Mucosa, Cell Line, Tumor, Decellularized Extracellular Matrix (PMID 34973135)
